Organism: Homo sapiens

Ligands in cell-cell communication lists:
WNT1 (Proto-oncogene Wnt-1): listed by CellPhoneDB v5; Signaling by WNT; ligand-receptor; PMID 24532711
WNT11 (Protein Wnt-11): listed by CellPhoneDB v5; Signaling by WNT; ligand-receptor; PMID 24532711
WNT16 (Protein Wnt-16): listed by CellPhoneDB v5; Signaling by WNT; ligand-receptor; PMID 24532711
WNT2 (Protein Wnt-2): listed by CellPhoneDB v5; Signaling by WNT; ligand-receptor; PMID 24532711
WNT2B (Protein Wnt-2b): listed by CellPhoneDB v5; Signaling by WNT; ligand-receptor; PMID 24532711
WNT3 (Proto-oncogene Wnt-3): listed by CellPhoneDB v5; Signaling by WNT; ligand-receptor; PMID 24532711
WNT3A (Protein Wnt-3a): listed by CellPhoneDB v5; Signaling by WNT; ligand-receptor; PMID 24532711
WNT4 (Protein Wnt-4): listed by CellPhoneDB v5; Signaling by WNT; ligand-receptor; PMID 24532711
WNT5A (Protein Wnt-5a): listed by CellPhoneDB v5; Signaling by WNT; ligand-receptor; PMID 24532711
WNT5B (Protein Wnt-5b): listed by CellPhoneDB v5; Signaling by WNT; ligand-receptor; PMID 24532711
WNT6 (Protein Wnt-6): listed by CellPhoneDB v5; Signaling by WNT; ligand-receptor; PMID 24532711
WNT7A (Protein Wnt-7a): listed by CellPhoneDB v5; Signaling by WNT; ligand-receptor; PMID 24532711
WNT7B (Protein Wnt-7b): listed by CellPhoneDB v5; Signaling by WNT; ligand-receptor; PMID 24532711
WNT8A (Protein Wnt-8a): listed by CellPhoneDB v5; Signaling by WNT; ligand-receptor; PMID 24532711
WNT8B (Protein Wnt-8b): listed by CellPhoneDB v5; Signaling by WNT; ligand-receptor; PMID 24532711
WNT9A (Protein Wnt-9a): listed by CellPhoneDB v5; Signaling by WNT; ligand-receptor; PMID 24532711
WNT9B (Protein Wnt-9b): listed by CellPhoneDB v5; Signaling by WNT; ligand-receptor; PMID 24532711

Receptor: LRP5+FZD6